MIBiG BGC0002865: Aloesone

Organism: Rheum palmatum  (NCBI taxon 137221)
Biosynthetic class: PKS, Type III (ketide length 7)
Locus: AY517486.1. Evidence linking the locus to the compound: Enzymatic assays [doi:10.1073/pnas.1808567115]
Annotation: completeness complete, quality high, entry pending.

Compounds
- Aloesone: class Polycyclic polyketide; SMILES CC1=CC(=CC2=C1C(=O)C=C(O2)CC(=O)C)O; bioactivity: antioxidant; structure evidence: MS/MS [doi:10.1073/pnas.1808567115]

Genes, in cluster order
- ALS (AAS87170.1; 391 aa, + strand): Aloesone synthase. predicted role: biosynthetic; domains Chal_sti_synt_N, Chal_sti_synt_C

References: doi:10.1073/pnas.1808567115, doi:10.3390/molecules28041617